A biochemical reaction

[Equation]
L-Isoleucine + NAD+ + H2O <=> (S)-3-Methyl-2-oxopentanoic acid + Ammonia + NADH + H+

[Compounds]
* H2O (C00001, H2O)
* NAD+ (C00003, C21H28N7O14P2)
* NADH (C00004, C21H29N7O14P2)
* Ammonia (C00014, NH3)
* H+ (C00080, H)
* L-Isoleucine (C00407, C6H13NO2)
* (S)-3-Methyl-2-oxopentanoic acid (C00671, C6H10O3)

[Substrate-product pairs]
* NAD+ / NADH (RC00001)
* L-Isoleucine / (S)-3-Methyl-2-oxopentanoic acid (RC00036)

[Pathways]
* Valine, leucine and isoleucine biosynthesis (map00290)
* Metabolic pathways (map01100)
* Biosynthesis of secondary metabolites (map01110)

The reaction described above: L-isoleucine:NAD+ oxidoreductase(deaminating)
KEGG reaction R02196

[Enzymes]
* leucine dehydrogenase (EC 1.4.1.9)

[Orthologs]
* leucine dehydrogenase (K00263)

[Cross-references]
* RHEA: 32962
